9 reactions in ModelSEED biochemistry, ordered through shared intermediates.

1. R02438 (rxn01762): L-Rhamnose <=> L-Rhamnofuranose. dG'0 0.9 +/- 0.3 kcal/mol (eQuilibrator)
2. L-Rhamnofuranose:NAD+ 1-oxidoreductase (rxn02770): NAD + L-Rhamnofuranose <=> NADH + H+ + L-Rhamno-1,4-lactone. EC 1.1.1.173; dG'0 -2.2 +/- 0.5 kcal/mol (eQuilibrator)
3. L-rhamno-1,4-lactone lactonohydrolase (rxn02675): H2O + L-Rhamno-1,4-lactone => H+ + L-Rhamnonate. EC 3.1.1.65; dG'0 -5.9 +/- 0.6 kcal/mol (eQuilibrator)
4. L-Rhamnonate hydro-lyase (rxn02676): L-Rhamnonate => H2O + 2-Dehydro-3-deoxy-L-rhamnonate. EC 4.2.1.90; dG'0 -8.6 +/- 0.3 kcal/mol (eQuilibrator)
5. L-2-keto-3-deoxyrhamnoate 4-dehydrogenase (rxn22385): NAD + 2-Dehydro-3-deoxy-L-rhamnonate <=> NADH + H+ + L-2,4-diketo-3-deoxyrhamnonate. EC 1.1.1.401; dG'0 6.3 +/- 0.3 kcal/mol (eQuilibrator)
6. L-2,4-diketo-3-deoxyrhamnoate hydrolase (rxn22386): H2O + L-2,4-diketo-3-deoxyrhamnonate => Pyruvate + H+ + L-Lactate. dG'0 -12.7 +/- 0.6 kcal/mol (eQuilibrator)
7. unnamed reaction (rxn44967): H2O => L-Rhamnonate. EC 4.2.1.90
8. (NADP+) L-rhamnofuranose 1-dehydrogenase (rxn22478): NADP + L-Rhamnofuranose <=> NADPH + H+ + L-Rhamno-1,4-lactone. EC 1.1.1.-, 1.1.1.377; dG'0 -2.2 +/- 0.5 kcal/mol (eQuilibrator)
9. unnamed reaction (rxn42108): L-Rhamnofuranose + NAD-P-OR-NOP <=> H+ + L-Rhamno-1,4-lactone + NADH-P-OR-NOP. EC 1.1.1.378

The MetaCyc pathway above is L-rhamnose degradation III.
Classes: L-rhamnose Degradation; Sugar Degradation; Carbohydrate Degradation; Degradation/Utilization/Assimilation